Published model iRS605_fixed: Galactose metabolism
Organism: an organism that the file does not name
3 reactions.
The model file names no subsystems; reactions are grouped by the subsystem or pathway that their identifiers have in BiGG, VMH, KEGG or MetaCyc, so a group may be only a fragment of its pathway.

- alpha-D-Galactose 1-phosphate + H+ + UTP <-> Diphosphate + UDPgalactose in the cytosol. galactose-1-phosphate uridylyltransferase (EC 2.7.7.10, 2.7.7.64), no gene assigned.
- D-Glucose 1-phosphate + H+ + UTP <-> Diphosphate + UDPglucose in the cytosol. UTP-glucose-1-phosphate uridylyltransferase, no gene assigned.
- H2O + Sucrose -> D-Fructose + D-Glucose in the extracellular space. sucrose hydrolyzing enzyme, extracellular (EC 2.4.1.10, 2.4.1.4, 2.4.1.9), no gene assigned.